Relations of Homo sapiens 1-piperideine-2-carboxylate in Recon X, through Pathway Commons
The pairs below are inferred automatically from reactions and complexes. Any citations are for those, not for the pair itself.

1-piperideine-2-carboxylate is produced from 6-amino-2-oxohexanoic acid [PMID 10485319, 10772957].
1-piperideine-2-carboxylate is used to produce L-pipecolic acid [PMID 10485319, 10772957].